N(7)-methylguanine-tRNA biosynthesis in Paramagnetospirillum magneticum (strain ATCC 700264 / AMB-1) (Magnetospirillum magneticum)

Class: tRNA modification

Member: tRNA (guanine-N(7)-)-methyltransferase, gene trmB (amb4470), UniProt Q2VYQ1, EC 2.1.1.33
  guanosine(46) in tRNA + S-adenosyl-L-methionine = N(7)-methylguanosine(46) in tRNA + S-adenosyl-L-homocysteine [RHEA:42708]
  Evidence for the pathway: by sequence model
